MNXR117896: RXN-13082.c

Reaction: a reduced two electron carrier + 4-(6-hydroxypyridin-3-yl)-4-oxobutanoate = Acceptor + 4-oxo-4-(pyridin-3-yl)butanoate + H2O
Not balanced or not checked.
EC numbers: 1.5.99

The same reaction in each source database:
- MetaCyc RXN-13082: 4-oxo-4-(3-pyridyl)-butanoate + H2O + an oxidized electron carrier => 4-(6-hydroxypyridin-3-yl)-4-oxobutanoate + a reduced two electron carrier
- ModelSEED rxn23368 (RXN-13082.c): H2O + 3-Succinoylpyridine + Acceptor = 6-Hydroxy-3-succinoylpyridine + Donor-H2
